Network and pathway analysis of shared networks between advanced AD and T2D
Transcriptomic and Network Analysis Highlight the Association of Diabetes at Different Stages of Alzheimer’s Disease. Jose A. Santiago, et al. Front Neurosci. 2019;13:1273. PMC6895844, F7

Network and pathway analysis of shared networks between advanced AD and T2D. Integrative meta-analysis was performed on datasets from advanced AD and T2D subjects to identify shared dysregulated genes between both diseases. Entrez gene identifiers from the genes identified in the meta-analyses were imported into NetworkAnalyst for network and pathway analyses. In NetworkAnalyst we selected tissue specific networks derived from the protein-protein interaction database from human whole blood. The minimum connected network was selected for further pathway analysis. Results from the pathway analysis are derived from the KEGG and Reactome. Shared networks between advanced AD and T2D were enriched predominantly in genes associated to infectious diseases and inflammation (blue circles), the phosphatidylinositol 3-kinase and protein kinase B (PI3K-AKT) signaling pathway (pink circles) and atherosclerosis (orange circles).

Text mining of the figure suggests these Homo sapiens genes: SMARCA5, APP, OTUD4, ELAVL1, UBR5, CCDC8, YWHAG, SOX2, OBSL1, NUP160, HLA-B, SMC4, TARDBP, PRKAB1, USP15, MYC, CACYBP, TIA1, MACF1, DDB1, VCP, COPS5, CDK1, TBL1XR1, RPA1, SRSF1, SIRT7, SNW1, PPP2R1A, CUL3, TRAF6, RAF1, SFPQ, GSK3B, CTNNB1, MORF4L2, PPP1CA, SREBF1, ESR2, CALM2, YWHAQ, PIK3R1, BCLAF1, MAPK8, EGFR, PPP2CA, ACTB, MED1, EN1, BRCA1, EIF2AK2, AKAP11, PPP1CC, CAND1, HDAC1, ESR1, CCNC, YWHAE, HDAC6, RXRA, CLASP2, NR4A1, ERBB2, VCAM1, HSP90AA1, YWHAZ, MOV10, GRB2, CDC37, MAPK14, ITGA4, SOCS4, FGFR2, HSP90AB1, KAT2A, YWHAB, SUMO2, PTK2, RAC1, LYN, NUDT21, RYK, SYK, SNCA
